Caffeine Biosynthesis

ModelSEED biochemistry holds 9 reactions in this class.

Broader classes: Purine Alkaloid Biosynthesis; Alkaloid Biosynthesis; Nitrogen-Containing Secondary Compound Biosynthesis; Secondary Metabolite Biosynthesis

Pathways whose reactions all fall in this class (3):
- caffeine biosynthesis I (7 reactions)
- caffeine biosynthesis II (via paraxanthine) (7 reactions)
- theobromine biosynthesis I (6 reactions)